hspR regulon
Streptomyces coelicolor A3(2), Abasy Atlas

Regulator gene: SCO3668

Repressed targets (17):
- SCO3097: weak evidence
- hspR (SCO3668), heat shock protein: strong evidence
- SCO3154: weak evidence
- SCO3660, hypothetical protein: weak evidence
- SCO3482: weak evidence
- SCO4513: weak evidence
- lon (SCO5285), ATP-dependent protease: weak evidence
- grpE (SCO3670), heat chock protein: strong evidence
- SCO3484: weak evidence
- groL2 (SCO4296): weak evidence
- clpB (SCO3661), ATP-dependent protease ATP-binding subunit: weak evidence
- SCO5605: weak evidence
- dnaJ1 (SCO3669), molecular chaperone: strong evidence
- SCO5632: weak evidence
- SCO4793: weak evidence
- SCO6773: weak evidence
- SCO6656: weak evidence

Targets with no stated sign (1):
- dnaK (SCO3671): weak evidence
